Pathway figure: Action of anti-HER2 drugs
Paper: Drug Treatment Direction Based on the Molecular Mechanism of Breast Cancer Brain Metastasis. Yumin Zhang, et al. Pharmaceuticals (Basel). 2025 Feb;18(2). PMC11859690, F2
Automatic matches of the figure's words to Homo sapiens gene names (unchecked): APC, PTEN, MTOR

Caption: Mechanism of action of anti-HER2 drugs. The HER family includes HER1, HER2, HER3 and HER4, among which HER2 overexpression is the most common in breast cancer patients. HER is a typical cell membrane receptor tyrosine kinase, and due to HER2 overexpression, heterodimerization of this receptor with other members of the EGFR family leads to autophosphorylation of tyrosine residues within the cytoplasmic domain of heterodimeric and initiation of Akt, MAPK, and various other signaling pathways leading to cell proliferation and tumorigenesis [24]. As early as the 90s of the last century, the anti-HER2 monoclonal antibody trastuzumab has achieved good clinical efficacy [25], and then the new monoclonal antibody Pertuzumab inhibits the MAPK and PI3K signaling pathways by inhibiting HER2 dimerization and inhibiting the growth and development of tumor cells [26]. With the development of antibody-drug conjugates, HER2 antibody conjugates T-DM1 and T-DXd have also achieved good efficacy, both of which enhance the killing effect on tumor cells by attaching small molecule toxin drugs to HER2 monoclonal antibodies and then transporting the toxin drug into the cell [27,28]. Lapatinib, pyrotinib, and tucatinib, as TKIs, can also inhibit tumor development by inhibiting the MAPK signaling pathway [29,30]
